Transcription initiation
Organism: Homo sapiens
SIGNOR pathway: SIGNOR-TI

Initiation is the beginning of transcription. It occurs when the enzyme RNA polymerase binds to a region of a gene called the promoter.

Causal relations, from stimulus to outcome:
1. POLR2A (DNA-directed RNA polymerase II subunit RPB1) is a component of RNA Polymerase II (complex) [nuclear factor].
  Evidence (PMID 9852112; Homo sapiens, HeLa cell): Pol II is composed of 10–12 polypeptides ranging in size from 220 to 7 kDa, depending on the source of purification (11, 12, 13). The subunits of human pol II (or RNA polymerase B) have been defined as RPB1 (220 kDa), RPB2 (140 kDa), RPB3 (33 kDa), RPB4 (18 kDa), RPB5 (28 kDa), RPB6 (19 kDa), RPB7 (27 kDa), RPB8 (17 kDa), RPB9 (14.5 kDa), RPB10alpha (or RPB12, 7.0 kDa), RPB10beta (or RPB10, 7.6 kDa), and RPB11 (14 kDa) (3,11, 12, 13). RPB5, RPB6, RPB8, RPB10alpha, and RPB10beta are shared by all three eukaryotic RNA polymerases, whereas the rest of the RPB components are unique to pol II
2. RRN3 (RNA polymerase I-specific transcription initiation factor RRN3) up-regulates the activity of RNA Polymerase I (complex) [nuclear factor] by relocalization.
  Evidence (PMID 11250903; Homo sapiens, HeLa cell): HRRN3 is essential in the SL1-mediated recruitment of RNA Polymerase I to rRNA gene promoters We conclude that hRRN3 functions to recruit initiation-competent Pol I to rRNA gene promoters. The essential role for hRRN3 in linking Pol I to SL1 suggests a mechanism for growth control of Pol I transcription.
3. TFIIIB (complex: BDP1, TBP, BRF1, BRF2) up-regulates the activity of RNA Polymerase III (complex) [nuclear factor] by binding.
  Evidence (PMID 9308965; Homo sapiens): Transcription by RNA polymerase III (Pol III) requires multiple general initiation factors that, in isolated form, assemble onto the promoter in an ordered fashion. Here, it is shown that all components required for transcription of the VA1 and tRNA genes, including TFIIIB, TFIIIC, and RNA Pol III, can be coimmunopurified from a HeLa cell line that constantly expresses a FLAG epitope-tagged subunit of human RNA Pol III.
4. TFIIF (complex: GTF2F2, GTF2F1) up-regulates the activity of RNA Polymerase II (complex) [nuclear factor] by relocalization.
  Evidence (PMID 18218714; Homo sapiens): Transcription processes in eukaryotes begin with the formation of a pre-initiation complex (PIC), composed of RNA polymerase II (Pol II) associated with five general transcription factors: TFIIB, TFIID, TFIIE, TFIIF, and TFIIH
5. Core mediator complex (complex: MED19, MED7, MED14, MED24, MED6, MED26, MED21, MED22, MED1, MED27, MED25, MED8, MED30, MED15, MED10, MED18, MED28, MED20, MED4, MED17, MED9, MED29, MED11, MED23, MED16, MED31) up-regulates the activity of RNA Polymerase II (complex) [nuclear factor] by binding.
  Evidence (PMID 25693131; Homo sapiens): The RNA polymerase II (Pol II) enzyme transcribes all protein-coding and most non-coding RNA genes and is globally regulated by Mediator — a large, conformationally flexible protein complex with a variable subunit composition (for example, a four-subunit cyclin-dependent kinase 8 module can reversibly associate with it). Because of its direct and extensive interactions with Pol II, Mediator regulates multiple stages of Pol II transcription (for example, initiation and re-initiation). Mediator interactions with the super elongation complex (SEC) also seem to be important for its regulation of Pol II elongation.
6. WICH (complex: SMARCA5, BAZ1B) up-regulates the activity of RNA Polymerase I (complex) [nuclear factor] by binding.
  Evidence (PMID 16514417; Homo sapiens): Here, we show by biochemical fractionation of nuclear extracts, protein-protein interaction studies and chromatin immunoprecipitation assays that NM1 is part of a multiprotein complex that contains WICH, a chromatin remodelling complex containing WSTF (Williams syndrome transcription factor) and SNF2h. NM1, WSTF and SNF2h were found to be associated with RNA polymerase I (Pol I) and ribosomal RNA genes (rDNA). RNA interference-mediated knockdown of NM1 and WSTF reduced pre-rRNA synthesis in vivo, and antibodies to WSTF inhibited Pol I transcription on pre-assembled chromatin templates but not on naked DNA. The results indicate that NM1 cooperates with WICH to facilitate transcription on chromatin.
7. WICH (complex) up-regulates the activity of RNA Polymerase III (complex) [nuclear factor] by binding.
  Evidence (PMID 16603771; Homo sapiens): We show here that the WICH complex (WSTF-SNF2h) interacts with several nuclear proteins as follows: Sf3b155/SAP155, RNA helicase II/Gualpha, Myb-binding protein 1a, CSB, the proto-oncogene Dek, and nuclear myosin 1 in a large 3-MDa assembly, B-WICH, during active transcription. Our results show that a WSTF-SNF2h assembly is involved in RNA polymerase III transcription, and we suggest that WSTF-SNF2h-NM1 forms a platform in transcription while providing chromatin remodeling.
8. TFIIE (complex: GTF2E1, GTF2E2) up-regulates the activity of TFIIH (complex) by relocalization.
  Evidence (PMID 31064989; Homo sapiens): The heterodimer TFIIE (composed of the TFIIEα and TFIIEβ subunits) seems to play a pivotal role in transcription by directly influencing the transition from initiation to elongation3,4. TFIIE interacts with different factors within the PIC, including Pol II5,6 as well as with DNA immediately upstream of the transcription bubble region7,8. Furthermore, TFIIE seems to influence TFIIH activity9, although it is not clear how this molecular process can occur.
9. SL1 complex (complex: TBP, TAF1C, TAF1A, TAF1B, TAF1D) up-regulates the activity of UBTF [nuclear factor] by binding.
  Evidence (PMID 15970593; Homo sapiens): Therefore, we propose that SL1 directs PIC formation, functioning in core promoter binding, RNA polymerase I recruitment, and UBF stabilization and that SL1-promoter complex formation is a necessary prerequisite to the assembly of functional and stable PICs that include the UBF activator in mammalian cells.
10. TFIID (complex: TAF4, TBP, TAF1, TAF6, TAF10, TAF5, TAF13, TAF11, TAF7, TAF12, TAF9, TAF3, TAF2, TAF8) [nuclear factor] up-regulates the activity of TFIIA (complex) by relocalization.
  Evidence (PMID 8990153; Homo sapiens): PIC assembly begins with TFIID recognizing the TATA element, followed by coordinated accretion of TFIIB, the nonphosphorylated form of pol II (pol IIA) plus TFIIF, TFIIE, and TFIIH.
11. TFIID (complex) [nuclear factor] up-regulates the activity of POLR2A by binding.
  Evidence (PMID 27096372; Homo sapiens): Our structures suggest that a primary function of TFIID during PIC assembly is the proper positioning of TBP on the upstream promoter, which ultimately determines the placement of Pol II relative to the TSS. The structures presented here offer a structural framework for understanding the complex mechanism underlying TFIID function, shedding new light into the overlapping roles of TFIID as both a coactivator and a general platform for PIC assembly in the coordination of transcription initiation.
12. TFIIIC (complex: GTF3C1, GTF3C2, GTF3C6, GTF3C4, GTF3C5, GTF3C3) [nuclear factor] up-regulates the activity of RNA Polymerase III (complex) [nuclear factor] by relocalization.
  Evidence (PMID 9308965; Homo sapiens, HeLa cell): Transcription by RNA polymerase III (Pol III) requires multiple general initiation factors that, in isolated form, assemble onto the promoter in an ordered fashion. Here, it is shown that all components required for transcription of the VA1 and tRNA genes, including TFIIIB, TFIIIC, and RNA Pol III, can be coimmunopurified from a HeLa cell line that constantly expresses a FLAG epitope-tagged subunit of human RNA Pol III.
13. TFIIA (complex: GTF2A1, GTF2A2) up-regulates the activity of RNA Polymerase II (complex) [nuclear factor] by relocalization.
  Evidence (PMID 7724559; Homo sapiens): The human general transcription factor TFIIA is one of several factors involved in specific transcription by RNA polymerase II
14. TFIIH (complex: ERCC2, ERCC3, GTF2H1, GTF2H2, GTF2H3, GTF2H2C, GTF2H5, GTF2H4, CAK complex) destabilizes POLR2A by phosphorylation at Ser1864 (SPKYSPTsPKYSPTS), Ser1913 (SPKYSPTsPTYSPTS), Ser1619 (SPSYSPTsPSYSPTS), Ser1892 (TPKYSPTsPTYSPTS), Ser1724 (SPSYSPTsPSYSPTS), Ser1882 (SPTSPTYsPTTPKYS), Ser1654 (SPSYSPTsPSYSPTS), Ser1738 (SPSYSPTsPSYSPTS), Ser1944 (GSTYSPTsPGYSPTS), Ser1675 (SPSYSPTsPSYSPTS), Ser1766 (SPSYSPTsPSYSPTS), Ser1717 (SPSYSPTsPSYSPTS), Ser1696 (SPSYSPTsPSYSPTS), Ser1899 (SPTYSPTsPVYTPTS), Ser1951 (SPGYSPTsPTYSLTS), Ser1927 (SPKYSPTsPTYSPTS), Ser1934 (SPTYSPTsPKGSTYS), Ser1647 (SPSYSPTsPSYSPTS), Ser1871 (SPKYSPTsPKYSPTS), Ser1920 (SPTYSPTsPKYSPTS), Ser1668 (SPSYSPTsPSYSPTS), Ser1787 (SPNYSPTsPSYSPTS), Ser1626 (SPSYSPTsPSYSPTS).
  Evidence (PMID 14662762; Homo sapiens): Although there is some inconsistency in the literature, it is generally thought that cdk7, a component of the transcription factor (tf) iih, is a major ser-5 kinase, whereas cdk9, a component of positive transcription elongation factor (p-tef) b, is a major ser-2 kinase within cells. These results suggest that subsequent to h2o2 treatment, the ser-5-phosphorylated form, but not the ser-2-phosphorylated form or the unphosphorylated form, is targeted for rapid proteasomal degradation through its ubiquitination.
15. TFIIH (complex) up-regulates the activity of POLR2A by phosphorylation at Ser1654 (SPSYSPTsPSYSPTS), Ser1787 (SPNYSPTsPSYSPTS), Ser1626 (SPSYSPTsPSYSPTS), Ser1717 (SPSYSPTsPSYSPTS), Ser1724 (SPSYSPTsPSYSPTS), Ser1871 (SPKYSPTsPKYSPTS), Ser1927 (SPKYSPTsPTYSPTS), Ser1696 (SPSYSPTsPSYSPTS), Ser1675 (SPSYSPTsPSYSPTS), Ser1944 (GSTYSPTsPGYSPTS), Ser1892 (TPKYSPTsPTYSPTS), Ser1934 (SPTYSPTsPKGSTYS), Ser1913 (SPKYSPTsPTYSPTS), Ser1899 (SPTYSPTsPVYTPTS), Ser1951 (SPGYSPTsPTYSLTS), Ser1738 (SPSYSPTsPSYSPTS), Ser1766 (SPSYSPTsPSYSPTS), Ser1882 (SPTSPTYsPTTPKYS), Ser1619 (SPSYSPTsPSYSPTS), Ser1920 (SPTYSPTsPKYSPTS), Ser1647 (SPSYSPTsPSYSPTS), Ser1668 (SPSYSPTsPSYSPTS), Ser1864 (SPKYSPTsPKYSPTS).
  Evidence (PMID 24746699; Homo sapiens): After PIC formation, Pol II initiates mRNA synthesis, but productive transcription requires Pol II to escape from the PIC and transit into transcription elongation. The transition between initiation and elongation is associated with phosphorylation at the serine 5 (Ser5) residues within the hepta-peptide repeats in the C-terminal domain (CTD) of the largest Pol II subunit. Ser5 phosphorylation is mediated primarily by Kin28, the kinase subunit of the general transcription factor TFIIH
16. UBTF (Nucleolar transcription factor 1) [nuclear factor] up-regulates the activity of RNA Polymerase I (complex) [nuclear factor] by binding.
  Evidence (PMID 15970593; Homo sapiens): Therefore, we propose that SL1 directs PIC formation, functioning in core promoter binding, RNA polymerase I recruitment, and UBF stabilization and that SL1-promoter complex formation is a necessary prerequisite to the assembly of functional and stable PICs that include the UBF activator in mammalian cells.
17. RNA Polymerase III (complex: POLR3A, POLR1C, POLR3G, CRCP, POLR3D, POLR1D, POLR2E, POLR2H, POLR2K, POLR2F, POLR2L, POLR3C, POLR3F, POLR3E, POLR3B, POLR3K, POLR3H) [nuclear factor] up-regulates the quantity of small nuclear RNA (small molecule) by chemical modification.
  Evidence (PMID 27911719): RNAPIII is specialized for transcription of short, abundant nonprotein-coding RNA transcripts. In addition to all tRNAs, RNAPIII transcribes the 5S rRNA and other essential RNAs, including the U6 small nuclear RNA (snRNA), the snR52 small nucleolar RNA and the RNA components of the signal recognition particle (SRP1) and RNase P (RPR1)
18. RNA Polymerase III (complex) [nuclear factor] up-regulates the quantity of transfer RNA (small molecule) by chemical modification.
  Evidence (PMID 27911719; Homo sapiens): RNAPIII is specialized for transcription of short, abundant nonprotein-coding RNA transcripts. In addition to all tRNAs, RNAPIII transcribes the 5S rRNA and other essential RNAs, including the U6 small nuclear RNA (snRNA), the snR52 small nucleolar RNA and the RNA components of the signal recognition particle (SRP1) and RNase P (RPR1)
19. RNA Polymerase I (complex: POLR1C, POLR1G, POLR1A, POLR1D, POLR1D, POLR2E, POLR2H, POLR2K, POLR2F, POLR2L, POLR1F, POLR1E, POLR1B, POLR1H) [nuclear factor] up-regulates rRNA_transcription (phenotype) (indirect).
  Evidence (PMID 22260999): In eukaryotic cells, the RNA polymerase Pol I synthesizes the rRNA precursor, Pol II transcribes mRNAs and small non-coding RNAs (such as small nuclear RNAs), and Pol III produces tRNAs and other small RNAs. Pol I, II and II contain 14, 12 and 17 polypeptide subunits, respectively (Table 1).
20. RNA Polymerase I (complex) [nuclear factor] up-regulates the quantity of ribosomal RNA (small molecule) by chemical modification.
  Evidence (PMID 22260999; Homo sapiens): In eukaryotic cells, the RNA polymerase Pol I synthesizes the rRNA precursor, Pol II transcribes mRNAs and small non-coding RNAs (such as small nuclear RNAs), and Pol III produces tRNAs and other small RNAs. Pol I, II and II contain 14, 12 and 17 polypeptide subunits, respectively (Table 1).
21. RNA Polymerase II (complex: POLR2D, POLR2M, POLR2C, POLR2E, POLR2A, POLR2B, POLR2I, POLR2H, POLR2J, POLR2K, POLR2F, POLR2G, POLR2L, POLR2M, POLR2J2, POLR2J3) [nuclear factor] up-regulates the quantity of precursor messenger RNA (small molecule) by chemical modification.
  Evidence (PMID 22260999; Homo sapiens): In eukaryotic cells, the RNA polymerase Pol I synthesizes the rRNA precursor, Pol II transcribes mRNAs and small non-coding RNAs (such as small nuclear RNAs), and Pol III produces tRNAs and other small RNAs.

Genes: BAZ1B, BDP1, BRF1, BRF2, CCNH, CDK7, CRCP, ERCC2, ERCC3, GTF2A1, GTF2A2, GTF2E1, GTF2E2, GTF2F1, GTF2F2, GTF2H1, GTF2H2, GTF2H2C, GTF2H3, GTF2H4, GTF2H5, GTF3C1, GTF3C2, GTF3C3, GTF3C4, GTF3C5, GTF3C6, MED1, MED10, MED11, MED14, MED15, MED16, MED17, MED18, MED19, MED20, MED21, MED22, MED23, MED24, MED25, MED26, MED27, MED28, MED29, MED30, MED31, MED4, MED6, MED7, MED8, MED9, MNAT1, POLR1A, POLR1B, POLR1C, POLR1D, POLR1E, POLR1F, POLR1G, POLR1H, POLR2A, POLR2B, POLR2C, POLR2D, POLR2E, POLR2F, POLR2G, POLR2H, POLR2I, POLR2J, POLR2J2, POLR2J3, POLR2K, POLR2L, POLR2M, POLR3A, POLR3B, POLR3C, POLR3D, POLR3E, POLR3F, POLR3G, POLR3H, POLR3K, RRN3, SMARCA5, TAF1, TAF10, TAF11, TAF12, TAF13, TAF1A, TAF1B, TAF1C, TAF1D, TAF2, TAF3, TAF4, TAF5, TAF6, TAF7, TAF8, TAF9, TBP, UBTF